Data on one enzyme class from the literature (BRENDA) (part 8 of 16)
Natural substrates and products in Aspergillus flavus: starch + H2O -> ? (raw starch) [Ayodeji 2017]; glucoamylase is an exo-acting enzyme that yields beta-D-glucose from the nonreducing ends of starch and related oligo- and polysaccharide chains by hydrolyzing alpha-1,4 and alpha-1,6 linkages. The enzyme is able to completely hydrolyze starch if incubated for extended periods of time and hence called the saccharifying enzyme [Karim 2016]; starch + H2O -> ? [Karim 2016]
Substrates and products in Aspergillus flavus: the enzyme is active on the following substrates in descending order: glycogen, amylopectin, corn starch, rice starch, wheat starch, maltose, amylose, dextrin, maltotriose, raffinose, and sucrose [Koc 2010]; soluble potato starch + H2O -> ? [Koc 2010]; amylose + H2O -> ? [Ayodeji 2017]; dextran + H2O -> ? [Ayodeji 2017]; substrate specificity, overview [Ayodeji 2017]; starch + H2O -> ? (soluble starch, which is the best substrate, and raw starch from cassava, potato, and corn) [Ayodeji 2017]; sucrose + H2O -> ? (lower activity) [Ayodeji 2017]; amylopectin -> ? [Karim 2016]; glycogen + H2O -> ? (lower activity) [Karim 2016]; starch + H2O -> ? (best substrate, soluble starch and gelatinized raw sago starch) [Karim 2016]
Metals and ions in Aspergillus flavus: Ba2+ (activates) [Koc 2010]; Ca2+ (activates) [Koc 2010]; Co2+ (activates at 1 mM, no effect at 10 mM) [Koc 2010]; Mn2+ (activates) [Koc 2010]; no effects on enzyme activity by Li+ and K+, and by NaCl [Koc 2010]; Ca2+ (activates 15-17% at 5-10 mM) [Ayodeji 2017]; Mg2+ (activates 20% at 5 mM) [Ayodeji 2017]; Na+ (activates 21% at 5 mM) [Ayodeji 2017]; NaCl (the glucoamylase exhibits a high degree of salt tolerance with residual activity above 65% after 24 h incubation in 2.0 M NaCl solution) [Ayodeji 2017]; metal ions, such as Na+, K+, Ca2+ and Cd2+, have no significant effect on the recombinant glucoamylase activity at concentration of 1 mM [Karim 2016]
Activators (+) in Aspergillus flavus: Ca2+ (activates at above 5 mM) [Karim 2016]; Cu2+ (activates at 1 mM, inhibits at above 5 mM) [Karim 2016]; Fe2+ (activates at 1 mM) [Karim 2016]; Mg2+ (activates at 1 mM) [Karim 2016]; Pb2+ (activates at 1 mM, inhibits at above 5 mM) [Karim 2016]; Zn2+ (activates at 1 mM, inhibits at above 5 mM) [Karim 2016]
Inhibitors (-) in Aspergillus flavus: Al3+ [Koc 2010]; Cu2+ [Koc 2010]; EDTA [Koc 2010]; Fe3+ [Koc 2010]; Hg2+ [Koc 2010]; Mg2+ [Koc 2010]; N-bromosuccinimide [Koc 2010]; Na2O3Se [Koc 2010]; NH4Cl [Koc 2010]; Ni2+ [Koc 2010]; Phenylmethanesulfonylfluoride [Koc 2010]; Zn2+ [Koc 2010]; Al3+ (33% inhibition at 1 mM, 67% at 10 mM) [Ayodeji 2017]; Cu2+ (6% inhibition at 1 mM, 44% at 10 mM) [Ayodeji 2017]; EDTA (10% inhibition at 1 mM, 30% at 10 mM) [Ayodeji 2017]; Hg2+ (32% inhibition at 1 mM, 69% at 10 mM) [Ayodeji 2017]; K+ (9% inhibition at 10 mM) [Ayodeji 2017]; SDS (41% inhibition at 1 mM, 86% at 10 mM) [Ayodeji 2017]; Urea (17% inhibition at 1 mM, 20% at 10 mM) [Ayodeji 2017]; Cu2+ (activates at above 1 mM, inhibits at above 5 mM) [Karim 2016]; Na+ (at above 5 mM) [Karim 2016]; Pb2+ (activates at above 1 mM, inhibits at above 5 mM) [Karim 2016]; Zn2+ (activates at above 1 mM, inhibits at above 5 mM) [Karim 2016]
KM in Aspergillus flavus: using raw cassava starch as substrate, the enzyme has a Km value of 0.72 mg/mL with Vmax of 0.01248 mmol/min/mg [Ayodeji 2017]
Specific activity in Aspergillus flavus: 6619 µmol/min/mg (purified enzyme, pH 6.0, 60°C) [Koc 2010]; purified enzyme, 7.33 U/ml at pH 2.0 and 32.85 U/ml at pH 5.5, 50°C [Ayodeji 2017]; 129.82 µmol/min/mg (purified enzyme, pH 5.5, 50°C) [Ayodeji 2017]
Function in Aspergillus flavus: physiological function (glucoamylase is an exo-acting enzyme that catalyses the production of beta-glucose from the non-reducing ends of amylose, amylopectin and glycogen) [Koc 2010]; the thermostable glucoamylase from Aspergillus flavus strain NSH9 contains no starch binding domain (SBD) [Karim 2016]
Localisation in Aspergillus flavus: extracellular [Ayodeji 2017]; the N-terminal 17 amino acids are presumed to be a signal peptide [Karim 2016]
Source tissue in Aspergillus flavus: mycelium [Koc 2010]; mycelium (submerged fermentation) [Ayodeji 2017]
Subunits in Aspergillus flavus: monomer (1 * 63000, SDS-PAGE) [Ayodeji 2017]; x * 78000, recombinant enzyme, SDS-PAGE, x * 55100, about, recombinant enzyme, sequence calculation [Karim 2016]; the enzyme from Aspergillus flavus strain NSH9 contains no starch binding domain (SBD) [Karim 2016]
Molecular weight in Aspergillus flavus: 63000 Da (native enzyme, gel filtration) [Ayodeji 2017]
pH optimum in Aspergillus flavus: 6 [Koc 2010]; 5.5 [Ayodeji 2017]; 5 (recombinant enzyme) [Karim 2016]
pH range in Aspergillus flavus: 2-9 (activity range, profile overview) [Ayodeji 2017]; 3.5-8 (activity range, profile overview) [Karim 2016]
Temperature optimum in Aspergillus flavus: 60 °C [Koc 2010]; 50 °C [Ayodeji 2017]; 70 °C (recombinant enzyme) [Karim 2016]
Temperature range in Aspergillus flavus: 10-60 °C (activity increases linearly from 10°C to 60°C and reaches a maximum at 60°C) [Koc 2010]; 30-90 °C (profile overview) [Ayodeji 2017]; 3.5-8 °C (activity range, profile overview) [Karim 2016]
pH stability in Aspergillus flavus: 3-8 (purified isozymes, 72 h, 78% activity remaining) [Koc 2010]; 5-7 (purified enzyme, room temperature, 60% of the initial activity remain after 2 h at pH 5.0, and about 70% after 1 h at pH 7.0) [Ayodeji 2017]
Thermal stability in Aspergillus flavus: 27 °C (purified isozymes, 72 h, no loss in activity) [Koc 2010]; 40 °C (purified isozymes, 72 h, no loss in activity) [Koc 2010]; 50 °C (purified isozymes, 72 h, 46% activity remaining) [Koc 2010]; 65 °C (purified isozymes, 95% activity remaining) [Koc 2010]; 30-40 °C (purified enzyme, completely stable for 2 h) [Ayodeji 2017]; 60 °C (purified enzyme, about 62% of initial activity remains after 1 h of incubation) [Ayodeji 2017]; 70 °C (purified enzyme, about 45% of initial activity remains after 1 h of incubation) [Ayodeji 2017]; 80 °C (purified enzyme, about 28% of initial activity remains after 1 h of incubation) [Ayodeji 2017]; 60 °C (purified recombinant enzyme, pH 5.0, stable for 15 min, loss of 20% activity after 30 min, and of 50% after 45 min, 12% activity remains after 90 min, inactivation after 120 min) [Karim 2016]; 80 °C (purified recombinant enzyme, pH 5.0, loss of 8% activity after 15 min, loss of 20% activity after 30 min, and of 75% after 45 min, 3% activity remains after 75 min, inactivation after 90 min) [Karim 2016]; 90 °C (purified recombinant enzyme, pH 5.0, loss of 12% activity after 15 min, loss of 75% activity after 30 min, and of 85% after 45 min, inactivation after 75 min) [Karim 2016]; 100 °C (purified recombinant enzyme, pH 5.0, loss of 43% activity after 15 min, loss of 80% activity after 30 min, and of 88% after 45 min, inactivation after 60 min) [Karim 2016]
Cloning in Aspergillus flavus: gene GAA, DNA and amino acid sequence determination and analysis, phylogenic tree, the N-terminal 17 amino acids are presumed to be a signal peptide, recombinant methanol-induced expression of FLAG-tagged enzyme in Pichia pastoris strain GS115 [Karim 2016]
Purification in Aspergillus flavus: native isozymes 120fold by starch affinity chromatography, isozyme separation by PAGE zymography [Koc 2010]; native enzyme 24fold by ammonium sulfate fractionation, dialysis, cation exchange chromatography, ultrafiltration, and gel filtration, to homogeneity [Ayodeji 2017]
Application in Aspergillus flavus: food industry (glucoamylase is an important group of enzymes in starch processing in the food industries, as it is used for the production of glucose and fructose syrup from liquefied starch) [Karim 2016]
Substrates and products in Thermomyces lanuginosus: starch + H2O -> glucose + ? (soluble) [Jensen 1988, Basaveswara Rao 1981]; 4-nitrophenyl alpha-D-glucoside + H2O -> 4-nitrophenol + D-glucose [Basaveswara Rao 1981]; amylopectin + H2O -> D-glucose + ? [Basaveswara Rao 1981]; dextrin + H2O -> ? [Basaveswara Rao 1981]; glycogen + H2O -> glucose + ? [Basaveswara Rao 1981]; maltose + H2O -> 2 glucose [Basaveswara Rao 1981]; maltotriose + H2O -> maltose + glucose (hydrolysis by a multi-chain mechanism) [Basaveswara Rao 1981]; no hydrolysis of alpha-1,6 linkages [Basaveswara Rao 1981]; amylopectin + H2O -> amylopectin + beta-D-glucose (94% of activity with amylose) [Thorsen 2006a]; amylose + H2O -> amylose + beta-D-glucose (preferred substrate) [Thorsen 2006a]; glycogen + H2O -> glycogen + beta-D-glucose (87% of activity with amylose) [Thorsen 2006a]; maltose + H2O -> beta-D-glucose + D-glucose (14% of activity with amylose) [Thorsen 2006a]; maltotriose + H2O -> maltose + beta-D-glucose (40% of activity with amylose) [Thorsen 2006a]; maltose + H2O -> D-glucose + ? [Kumar 2009]; p-nitrophenyl-alpha-D-glucopyranoside + H2O -> p-nitrophenol + D-glucose [Kumar 2009]; maltose + H2O -> 2 D-glucose [Thorsen 2006b]
Metals and ions in Thermomyces lanuginosus: Ba2+ (stimulates activity) [Kumar 2009]; Ca2+ (stimulates activity) [Kumar 2009]; Co2+ (stimulates activity) [Kumar 2009]; Cu2+ (inhibitor and activator) [Kumar 2009]; Fe2+ (stimulates activity) [Kumar 2009]; Mg2+ (stimulates activity) [Kumar 2009]; Mn2+ (inhibitor and activator) [Kumar 2009]; Na+ (stimulates activity) [Kumar 2009]; Sn2+ (stimulates activity) [Kumar 2009]; Zn2+ (inhibitor and activator) [Kumar 2009]
Inhibitors (-) in Thermomyces lanuginosus: D-glucono-1,5-lactone (non-competitive) [Basaveswara Rao 1981]; 1,2,7-trihydroxyindolizidine [Kumar 2009]; 1,7-dihydroxyindolizidine [Kumar 2009]; 1-deoxynojirimycin [Kumar 2009]; 2-Amino-2-ethyl-1,3-propanediol [Kumar 2009]; 2-epilentiginosine [Kumar 2009]; 4-chloromercuribenzoate [Kumar 2009]; Ag+ [Kumar 2009]; Al3+ [Kumar 2009]; alpha-cyclodextrin [Kumar 2009]; amino alcohols [Kumar 2009]; beta-cyclodextrin [Kumar 2009]; Ca2+ [Kumar 2009]; castanospermine [Kumar 2009]; Cd2+ [Kumar 2009]; Cu2+ [Kumar 2009]; EDTA [Kumar 2009]; Fe3+ [Kumar 2009]; gamma-cyclodextrin [Kumar 2009]; Guanidine-HCl [Kumar 2009]; Hg2+ [Kumar 2009]; iodoacetate [Kumar 2009]; lentiginosine [Kumar 2009]; maltitol [Kumar 2009]; Mn2+ [Kumar 2009]; N-bromosuccinimide [Kumar 2009]; Ni2+ [Kumar 2009]; Pb2+ [Kumar 2009]; trestatin [Kumar 2009]; Tris [Kumar 2009]; Urea [Kumar 2009]; Zn2+ [Kumar 2009]
KM in Thermomyces lanuginosus: 1.1 mM for maltotriose [Basaveswara Rao 1981]; 2.75 mM for p-nitrophenyl alpha-D-glucoside [Basaveswara Rao 1981]; 3.5 mM for maltose (pH 5.0, 70°C) [Thorsen 2006a, Thorsen 2006b]; 3.5 mM for maltose (values about 0.8 mg/ml for starch) [Kumar 2009]
kcat in Thermomyces lanuginosus: 25.3 s-1 for maltose (pH 5.0, 70°C) [Thorsen 2006a, Thorsen 2006b]
Specific activity in Thermomyces lanuginosus: 80 µmol/min/mg [Basaveswara Rao 1981]
Localisation in Thermomyces lanuginosus: extracellular [Jensen 1988]
Post-translational modification in Thermomyces lanuginosus: glycoprotein (contains 10-12% carbohydrate) [Basaveswara Rao 1981]; glycoprotein [Kumar 2009]
Subunits in Thermomyces lanuginosus: two protein bands with MW of 70000 Da and 76000 Da are deteced by SDS-PAGE [Jensen 1988]; monomer (1 * 55000, SDS-PAGE) [Basaveswara Rao 1981]; x * 66000, SDS-PAGE [Thorsen 2006a]; x * 66000, SDS-PAGE, x * 66400, calculated [Thorsen 2006b]
Molecular weight in Thermomyces lanuginosus: 55000 Da (1 * 55000, SDS-PAGE) [Basaveswara Rao 1981]; 57000 Da (gel filtration) [Basaveswara Rao 1981]; 66000 Da (x * 66000, SDS-PAGE) [Thorsen 2006a]; values about 66000, 70000, 75000 [Kumar 2009]
pH optimum in Thermomyces lanuginosus: 6.6 [Manjunath 1983]; 5 [Thorsen 2006a, Thorsen 2006b]
pH range in Thermomyces lanuginosus: 4.4-6 [Kumar 2009]
Temperature optimum in Thermomyces lanuginosus: 70 °C [Basaveswara Rao 1981, Thorsen 2006a, Kumar 2009, Thorsen 2006b]
pI in Thermomyces lanuginosus: 3.84 (isoelectric focusing) [Thorsen 2006a, Thorsen 2006b]; 3.8-4.3 [Kumar 2009]
Thermal stability in Thermomyces lanuginosus: 50 °C (6 h, completly stable) [Basaveswara Rao 1981]; 60 °C (pH 6.0, 6 h, about 40% loss of activity, half-life: 7.3 h) [Basaveswara Rao 1981]; 70 °C (pH 6.0, half-life: 30 min) [Basaveswara Rao 1981]; 80 °C (pH 6.0, half-life: 10 min) [Basaveswara Rao 1981]
Stability in Thermomyces lanuginosus: after treatment with 4 M guanidinium chloride, gel filtration on Sephadex G-25 column results in 50% loss of activity [Basaveswara Rao 1981]; after treatment with 8 M urea, gel filtration on Sephadex G-25 column results in complete recovery of activity [Basaveswara Rao 1981]; stable to treatment with 1.5% SDS [Basaveswara Rao 1981]
Cloning in Thermomyces lanuginosus: gene gla1, DNA and amino acid sequence determination and analysis, expression in Pichia pastoris, phylogenetic analysis [Thorsen 2006a]; expression in Pichia pastoris [Thorsen 2006b]
Purification in Thermomyces lanuginosus: ion exchange and gel filtration [Kumar 2009]
Application in Thermomyces lanuginosus: food industry (ethanol production, production of sugars) [Kumar 2009]
Reaction and mechanism in Penicillium oxalicum: (alpha-D-glucopyranosyl-(1-4))n-alpha-D-glucopyranose + H2O = (alpha-D-glucopyranosyl-(1-4))n-1-alpha-D-glucopyranose + beta-D-glucopyranose (the enzyme catalyses the cleavage of alpha-1,4- and alpha-1,6-glycosidic bonds. Glucoamylases use a classical acid/base Koshland-type inverting mechanism, releasing alpha-glucose from the nonreducing end of an alpha-glucan chain) [Roth 2018]
Natural substrates and products in Penicillium oxalicum: starch + H2O -> ? (raw starch) [Wang 2018, Xu 2016]
Substrates and products in Penicillium oxalicum: starch + H2O -> glucose + ? (soluble) [Yamasaki 1977c, Yamasaki 1977d]; amylopectin + H2O -> D-glucose + ? [Yamasaki 1977d]; amylose + H2O -> glucose + ? (product: beta-glucose) [Yamasaki 1977d]; glycogen + H2O -> glucose + ? [Yamasaki 1977d]; maltose + H2O -> 2 glucose [Yamasaki 1977d]; maltotriose + H2O -> maltose + glucose [Yamasaki 1977d]; starch + H2O -> ? (raw starch, different raw starch flours, e.g. raw cassava starch or raw potato starch, the enzyme also hydrolyzes soluble starch) [Wang 2018]; the enzyme shows a broad substrate specificity [Xu 2016]; starch + H2O -> ? (starch-digesting glucoamylase PoGA15A shows high enzymatic activity with raw starch from raw corn and cassava flours and towards various raw starches. Enzymatic activities towards raw rice (211.3%), corn (206.7%), and cassava (100%) are much higher than for other tested raw starches, including potato (90.8%), buck wheat (59.9%), and sweet potato (25.3%). Direct conversion of raw corn and cassava flours via simultaneous saccharification and fermentation to ethanol. Best substrate is soluble starch (706.8%). Effective hydrolysis of raw starch flour by the recombinant rPoGA15A enzyme preparation and alpha-amylase, kinetics at pH 4.5 and 40°C, detailed overview) [Xu 2016]
Metals and ions in Penicillium oxalicum: Fe2+ (slightly stimulating) [Xu 2016]; Mn2+ (slightly stimulating) [Xu 2016]; calcium ions has no obvious influence on enzyme activity. Most of the metal ions and chemical reagents do not have an obvious influence on PoGA15A activity [Xu 2016]
Inhibitors (-) in Penicillium oxalicum: BaCl2 (5 mM, 17.4% inhibition) [Yamasaki 1977d]; CaCl2 (5 mM, 15.3% inhibition) [Yamasaki 1977d]; Hg2+ [Yamasaki 1977d]; NiCl2 (5 mM, 17% inhibition) [Yamasaki 1977d]; Pb2+ (5 mM Pb(CH3COO)2, 25% inhibition) [Yamasaki 1977d]; sucrose (7.3 mM, 13.3% inhibition) [Yamasaki 1977d]; Tris [Yamasaki 1977d]; Ag+ [Xu 2016]; Cu2+ [Xu 2016]; SDS [Xu 2016]
Specific activity in Penicillium oxalicum: 377.4 µmol/min/mg (glucoamylase I) [Yamasaki 1977c]; 457.5 µmol/min/mg (glucoamylase II) [Yamasaki 1977c]; 4.5 µmol/min/mg (purified recombinant enzyme mutant lacking the starch-binding domain, pH 4.5, 40°C, substrate raw rice starch) [Xu 2016]; 5.1 µmol/min/mg (purified recombinant enzyme mutant lacking the starch-binding domain, pH 4.5, 40°C, substrate raw potato starch) [Xu 2016]; 5.3 µmol/min/mg (purified recombinant enzyme mutant lacking the starch-binding domain, pH 4.5, 40°C, substrate raw cassava starch) [Xu 2016]; 6.8 µmol/min/mg (purified recombinant enzyme mutant lacking the starch-binding domain, pH 4.5, 40°C, substrate raw corn starch) [Xu 2016]; 9.9 µmol/min/mg (purified native enzyme, pH 4.5, 40°C, substrate raw potato starch) [Xu 2016]; 11.2 µmol/min/mg (purified native enzyme, pH 4.5, 40°C, substrate raw cassava starch) [Xu 2016]; 22.7 µmol/min/mg (purified native enzyme, pH 4.5, 40°C, substrate raw corn starch) [Xu 2016]; 24.7 µmol/min/mg (purified native enzyme, pH 4.5, 40°C, substrate raw rice starch) [Xu 2016]; 57.9 µmol/min/mg (purified recombinant enzyme mutant lacking the starch-binding domain, pH 4.5, 40°C, substrate soluble starch) [Xu 2016]; 80.5 µmol/min/mg (purified native enzyme, pH 4.5, 40°C, substrate soluble starch) [Xu 2016]
Function in Penicillium oxalicum: evolution (the enzyme is a member of the glycoside hydrolase family 15 (GH15)) [Roth 2018]; the relative orientation between the carbohydrate-binding domain (CBM) and the catalytic domain is flexible, as the domains can adopt different orientations independently of ligand binding, suggesting a role as an anchor to increase the contact time and the relative concentration of substrate near the active site. The C-terminal CBM adopts the well known beta-sandwich motif, which is a hallmark of carbohydrate-binding modules [Roth 2018]; evolution (the enzyme belongs to the glycosyl hydrolase family 15, GH15) [Xu 2016]; malfunction (the starch-binding domain (SBD) deletion analysis reveals that SBD plays a very important role in raw starch hydrolysis by the enzyme PoGA15A) [Xu 2016]; the starch-binding domain (SBD) plays a very important role in raw starch hydrolysis by the enzyme PoGA15A [Xu 2016]
Localisation in Penicillium oxalicum: extracellular (the enzyme contains a signal peptide, it is secreted) [Wang 2018, Xu 2016]
Source tissue in Penicillium oxalicum: mycelium [Yamasaki 1977d, Wang 2018]
Post-translational modification in Penicillium oxalicum: glycoprotein (glucoamylase I contains 3.93% neutral sugar and glucoamylase II contains 3.22% neutral sugar) [Yamasaki 1977d]; glycoprotein (the enzyme is N-glycosylated. The purified recombinant enzyme is treated with enzyme Endo H to minimize N-glycosylation. The full-length structure of PoGA shows a greater degree of N-glycosylation, PoGA three glycosylation sites at Asn184, Asn410 and Asn514 are observed, most extensive at Asn184) [Roth 2018]; glycoprotein (glycosylation may occur during enzyme protein expression) [Xu 2016]
Variants in Penicillium oxalicum: effective hydrolysis of raw starch flour by the recombinant rPoGA15A preparation and alpha-amylase. Deletion of the starch-binding domain for raw starch-digesting glucoamylase rPoGA15A leads to reduced activity of the truncated enzyme with raw starches [Xu 2016]
Subunits in Penicillium oxalicum: glucoamylases consist of a catalytic domain and a carbohydrate-binding domain (CBM), with the latter being important for the interaction with the polymeric substrate. The relative orientation between the carbohydrate-binding domain (CBM) and the catalytic domain is flexible, as the domains can adopt different orientations independently of ligand binding, suggesting a role as an anchor to increase the contact time and the relative concentration of substrate near the active site. The C-terminal CBM adopts the well known beta-sandwich motif, which is a hallmark of carbohydrate-binding modules [Roth 2018]; x * 75400, SDS-PAGE, x* 65400, polypeptide without the signal peptide (616 amino acid residues), sequence calculation [Xu 2016]; the sequences from 1-19, 39-454, and 533-629 belong to the signal peptide, the catalytic domain of the glycosyl hydrolase family 15, and the starch-binding domain, respectively. Construction of a three-dimensional structure of PoGA15A by modelling using the known crystal structure of the glucoamylase from Hypocrea jecorina (PDB 2vn7). The three-dimensional structure shows that the catalytic domain is predicted to mainly contain an alpha-helix and a beta-propeller, which form the barrel structure. The starch-binding domain is predicted to have a beta-sandwich fold with eight beta-strands distributed in the two beta-sheets [Xu 2016]
Molecular weight in Penicillium oxalicum: 84000 Da (glucoamylase I, calculation from diffusion and sedimentation data) [Yamasaki 1977c]; 86000 Da (glucoamylase II, calculation from diffusion and sedimentation data) [Yamasaki 1977c]; 75400 Da (about, native PAGE) [Xu 2016]
pH optimum in Penicillium oxalicum: 4.5 (glucoamylase II) [Yamasaki 1977c]; 5 (glucoamylase I) [Yamasaki 1977c]; 4.5 (assay at) [Wang 2018]; 4.5 [Xu 2016]
pH range in Penicillium oxalicum: 3-6 (pH 3.0: about 40% of maximal activity for glucoamylase II, about 70% of maximal activity for glucoamylase I. pH 6.0: about 75% of maximal activity for glucoamylase I and II) [Yamasaki 1977c]; 3-7 (over 60% activity within this range, broad pH optimum, profile overview) [Xu 2016]
Temperature optimum in Penicillium oxalicum: 65 °C (assay at) [Wang 2018]; 65 °C [Xu 2016]
Temperature range in Penicillium oxalicum: 45-70 °C (45°C: about 35% of maximal activity, glucoamylase I, about 60% of maximal activity, glucoamylase II. 70°C: about 30% of maximal activity, glucoamylase I and II) [Yamasaki 1977c]; 55-75 °C (over 60% activity within this range, profile overview) [Xu 2016]
pI in Penicillium oxalicum: 6 [Roth 2018]; 5.5 (polypeptide without the signal peptide (616 amino acid residues), sequence calculation) [Xu 2016]
pH stability in Penicillium oxalicum: 3-6.5 (30°C, 20 h, stable) [Yamasaki 1977c]; 2-10.5 (stability range, over 80% activity remaining at pH 2.0-9.5, 75-80% activity remaining at pH 10.0-10.5, 20% at pH 11.0, inactivation above) [Xu 2016]
Thermal stability in Penicillium oxalicum: 55 °C (15 min, stable up to) [Yamasaki 1977c]; 50 °C (purified native enzyme, pH 4.5, 1 h, completely stable up to) [Xu 2016]; 55 °C (purified native enzyme, pH 4.5, 1 h, 90% activity remaining) [Xu 2016]; 60 °C (purified native enzyme, pH 4.5, 1 h, 30% activity remaining) [Xu 2016]; 65 °C (purified native enzyme, pH 4.5, 1 h, 20% activity remaining) [Xu 2016]; 70 °C (purified native enzyme, pH 4.5, 1 h, inactivation) [Xu 2016]
Crystal structure in Penicillium oxalicum: purified recombinant enzyme, sitting drop vapour diffusion method, mixing of 200 nl of 10 mg/ml protein in 20 mM Tris-HCl, pH 7.5, 50 mM NaCl, with 150 nl of reservoir solution containing 100 nl of sodium propionate + sodium cacodylate, bis-tris-propane, pH 4.0, and 25% PEG 1500, and 50 nl of 0.2% thiodiglycolic acid, 0.2% adipic acid, 0.2% benzoic acid, 0.2% anhydrous oxalic acid, 0.2% terephthalic acid, and 20 mM HEPES, pH 6.8, and with 50 nl of a seeding stock solution containing 0.2 M sodium sulfate, and 20% PEG 3350, 20°C, X-ray diffraction structure determination and analysis at 2.0 A resolution, molecular replacement using the catalytic domain of Aspergillus awamori glucoamylase as a search model (PDB entry 1glm) [Roth 2018]
Cloning in Penicillium oxalicum: gene PDE_05527, recombinant expression of the enzyme in Aspergillus niger strain MBin118 [Roth 2018]; recombinant secretory overexpression of the raw starch-degrading glucoamylase PoxGA15A in Penicillium oxalicum strain strain HP7-1 and DELTAPoxPepA HP7-1 derivative protoplasts using strong promoter and signal peptide, transcriptome-based selection of strongly inducible promoters in Penicillium oxalicum, and secretome-based selection of signal peptides related to protein secretion in Penicillium oxalicum, overview [Wang 2018]; gene PoGA15A, DNA and amino acid sequence determination and analysis, phylogenetic tree, recombinant expression of codon-optimized His-tagged enzyme the sequence coding for the signal peptide in Pichia pastoris strain GS115 under control of AOX1 promoter. The recombinant enzyme is secreted [Xu 2016]
Purification in Penicillium oxalicum: glucoamylase I and II [Yamasaki 1977c]; recombinant enzyme from Aspergillus niger strain MBin118 by alpha-cyclodextrin affinity chromatography, elution with beta-cyclodextrin, followed by dialysis and ultrafiltration, to homogeneity [Roth 2018]; native enzyme 60.61fold by ethanol precipitation, hydrophobic interaction chromatography, and cation exchange chromatography, recombinant secreted His-tagged truncated enzyme from Pichia pastoris strain GS115 culture supernatant by nickel affinity chromatography [Xu 2016]
Application in Penicillium oxalicum: food industry (the enzyme performs highly efficient hydrolysis of raw starches and direct conversion of raw corn and cassava flours via simultaneous saccharification and fermentation to ethanol suggesting that the enzyme has a number of potential applications in industrial starch processing and starch-based ethanol production. Effective hydrolysis of raw starch flour by the recombinant rPoGA15A preparation and alpha-amylase) [Xu 2016]
Substrates and products in Moesziomyces antarcticus: amylopectin + H2O -> D-glucose + ? [De Mot 1987]; amylose + H2O -> glucose + ? (short-chain) [De Mot 1987]; dextran + H2O -> ? [De Mot 1987]; glycogen + H2O -> glucose + ? [De Mot 1987]; maltoheptaose + H2O -> ? [De Mot 1987]; maltopentaose + H2O -> ? [De Mot 1987]; maltose + H2O -> 2 glucose [De Mot 1987]; maltotriose + H2O -> maltose + glucose [De Mot 1987]; pullulan + H2O -> ? [De Mot 1987]; short-chain amylose + H2O -> beta-D-glucose + short-chain amylose [De Mot 1987]; starch + H2O -> glucose + ? (soluble) [De Mot 1987]; p-nitrophenyl-alpha-D-glucopyranoside + H2O -> p-nitrophenol + D-glucose [Kumar 2009]; starch + H2O -> D-glucose + ? [Kumar 2009]
Metals and ions in Moesziomyces antarcticus: Ba2+ (stimulates activity) [Kumar 2009]; Ca2+ (stimulates activity) [Kumar 2009]; Co2+ (stimulates activity) [Kumar 2009]; Cu2+ (inhibitor and activator) [Kumar 2009]; Fe2+ (stimulates activity) [Kumar 2009]; Mg2+ (stimulates activity) [Kumar 2009]; Mn2+ (inhibitor and activator) [Kumar 2009]; Na+ (stimulates activity) [Kumar 2009]; Sn2+ (stimulates activity) [Kumar 2009]; Zn2+ (inhibitor and activator) [Kumar 2009]
Inhibitors (-) in Moesziomyces antarcticus: 1-deoxynojirimycin [De Mot 1987, Kumar 2009]; 2-Amino-2-ethyl-1,3-propanediol [De Mot 1987, Kumar 2009]; acarbose [De Mot 1987]; alpha-cyclodextrins [De Mot 1987]; Alpha-D-glucosides [De Mot 1987]; amino alcohols [De Mot 1987, Kumar 2009]; Bay e 4609 [De Mot 1987]; beta-cyclodextrins [De Mot 1987]; gamma-cyclodextrins [De Mot 1987]; glucose [De Mot 1987]; maltitol [De Mot 1987, Kumar 2009]; methyl alpha-D-glucoside [De Mot 1987]; phenyl alpha-D-glucoside [De Mot 1987]; trestatin (potent) [De Mot 1987]; trestatin A [De Mot 1987]; trestatin C [De Mot 1987]; Tris [De Mot 1987, Kumar 2009]; 1,2,7-trihydroxyindolizidine [Kumar 2009]; 1,7-dihydroxyindolizidine [Kumar 2009]; 2-epilentiginosine [Kumar 2009]; 4-chloromercuribenzoate [Kumar 2009]; Ag+ [Kumar 2009]; Al3+ [Kumar 2009]; alpha-cyclodextrin [Kumar 2009]; beta-cyclodextrin [Kumar 2009]; Ca2+ [Kumar 2009]; castanospermine [Kumar 2009]; Cd2+ [Kumar 2009]; Cu2+ [Kumar 2009]; EDTA [Kumar 2009]; Fe3+ [Kumar 2009]; gamma-cyclodextrin [Kumar 2009]; Guanidine-HCl [Kumar 2009]; Hg2+ [Kumar 2009]; iodoacetate [Kumar 2009]; lentiginosine [Kumar 2009]; Mn2+ [Kumar 2009]; N-bromosuccinimide [Kumar 2009]; Ni2+ [Kumar 2009]; Pb2+ [Kumar 2009]; trestatin [Kumar 2009]; Urea [Kumar 2009]; Zn2+ [Kumar 2009]
KM in Moesziomyces antarcticus: 0.56 g/l for amylopectin from potato [De Mot 1987]; 0.76 g/l for glycogen from oyster [De Mot 1987]; 0.97 g/l for soluble starch of Zulkowsky type [De Mot 1987]; 101 g/l for dextran [De Mot 1987]; 3.8 g/l for pullulan [De Mot 1987]; 0.37 g/l for glycogen from rat liver [De Mot 1987]; 0.4 mM for short-chain amylose [De Mot 1987]; 3.3 mM for maltoheptaose [De Mot 1987]; 5.1 mM for maltopentaose [De Mot 1987]; 10.6 mM for maltotriose [De Mot 1987]; 15.8 mM for maltose [De Mot 1987]; for starch (value is 0.44 g/l) [Kumar 2009]
Localisation in Moesziomyces antarcticus: extracellular [De Mot 1987]
Source tissue in Moesziomyces antarcticus: culture medium [De Mot 1987]
Post-translational modification in Moesziomyces antarcticus: glycoprotein (7.4% neutral carbohydrate) [De Mot 1987]; glycoprotein [Kumar 2009]
Subunits in Moesziomyces antarcticus: x * 48000, SDS-PAGE [De Mot 1987]
Molecular weight in Moesziomyces antarcticus: 16000-46000 Da (gel filtration) [De Mot 1987]; 48000 Da (x * 48000, SDS-PAGE) [De Mot 1987]; 48500 Da (SDS-PAGE, assumed) [Kumar 2009]
pH optimum in Moesziomyces antarcticus: 4.2 [De Mot 1987, Kumar 2009]
Temperature optimum in Moesziomyces antarcticus: 57 °C [De Mot 1987, Kumar 2009]
pI in Moesziomyces antarcticus: 10.1 [Kumar 2009]
Purification in Moesziomyces antarcticus: ammonium sulfate precipitation, gel filtration, affinity chromatography [Kumar 2009]
Application in Moesziomyces antarcticus: food industry (ethanol production, production of sugars) [Kumar 2009]

Enzyme: EC 3.2.1.3: glucan 1,4-alpha-glucosidase.
Protein in Aspergillus flavus: two isozymes [Koc 2010]; studied in [Ayodeji 2017]; A0A166HLT6 [Karim 2016]
Names used in Aspergillus flavus: glucoamylase [Ayodeji 2017, Karim 2016]; 1,4-alpha-D-glucan glucohydrolase [Karim 2016]
Protein in Thermomyces lanuginosus: studied in [Jensen 1988, Manjunath 1983, Kumar 2009]; ML-M [Basaveswara Rao 1981]; gla1 (Q58HN1) (precursor; gene gla1) [Thorsen 2006a]; gla1 (Q58HN1) [Thorsen 2006b]
Names used in Thermomyces lanuginosus: GA [Thorsen 2006a]; glucoamylase [Thorsen 2006a, Kumar 2009]; Gla1 [Thorsen 2006b]
Protein in Penicillium oxalicum: studied in [Yamasaki 1977c, Yamasaki 1977d]; S7ZIW0 (i.e. Penicillium decumbens) [Roth 2018]; A0A1D8DGR2 (the DELTAPoxKu70 strain is derived from Penicillium oxalicum strain HP7-1) [Wang 2018]; A0A1D8DGR2 [Xu 2016]
Names used in Penicillium oxalicum: glucoamylase [Roth 2018, Wang 2018, Xu 2016]; PDE_05527 [Roth 2018]; PoGA [Roth 2018]; glucoamylase GA15A [Wang 2018]; PoxGA15A [Wang 2018]; raw starch-degrading enzyme [Wang 2018]; raw starch-degrading glucoamylase [Wang 2018]; RSDE [Wang 2018]; RSDG [Wang 2018, Xu 2016]; PoGA15A [Xu 2016]; starch-digesting glucoamylase [Xu 2016]
Protein in Moesziomyces antarcticus: CBS 6678 [De Mot 1987]; studied in [Kumar 2009]
Names used in Moesziomyces antarcticus: glucoamylase [Kumar 2009]

References:
[Jensen 1988] Jensen, B.; Olsen, J.; Allermann, K. Purification of extracellular amylolytic enzymes from the thermophilic fungus Thermomyces lanuginosus (1988), Can. J. Microbiol., 34, 218-223.
[De Mot 1987] De Mot, R.; Verachtert, H. Purification and characterization of extracellular alpha-amylase and glucoamylase from the yeast Candida antarctica CBS 6678 (1987), Eur. J. Biochem., 164, 643-654.
[Manjunath 1983] Manjunath, P.; Shenoy, B.C.; Raghavendra Roa, M.R. Fungal glucoamylases (1983), J. Appl. Biochem., 5, 235-260.
[Basaveswara Rao 1981] Basaveswara Rao, V.; Sastri, N.V.S.; Subba Rao, P.V. Purification and characterization of a thermostable glucoamylase from the thermophilic fungus Thermomyces lanuginosus (1981), Biochem. J., 193, 379-387.
[Yamasaki 1977c] Yamasaki, Y.; Suzuki, Y.; Ozawa, J. Purification and properties of two forms of glucoamylase from Penicillium oxalicum (1977), Agric. Biol. Chem., 41, 755-762.
[Yamasaki 1977d] Yamasaki, Y.; Suzuki, Y.; Ozawa, J. Properties of two forms of glucoamylase from Penicillium oxalicum (1977), Agric. Biol. Chem., 41, 1443-1449.
[Thorsen 2006a] Thorsen, T.S.; Johnsen, A.H.; Josefsen, K.; Jensen, B. Identification and characterization of glucoamylase from the fungus Thermomyces lanuginosus (2006), Biochim. Biophys. Acta, 1764, 671-676.
[Kumar 2009] Kumar, P.; Satyanarayana, T. Microbial glucoamylases: characteristics and applications (2009), Crit. Rev. Biotechnol., 29, 225-255.
[Koc 2010] Koc, O.; Metin, K. Purification and characterization of a thermostable glucoamylase produced by Aspergillus flavus HBF34 (2010), Afr. J. Biotechnol., 9, 3414-3424.
[Thorsen 2006b] Thorsen, T.S.; Johnsen, A.H.; Josefsen, K.; Jensen, B. Identification and characterization of glucoamylase from the fungus Thermomyces lanuginosus (2006), Biochim. Biophys. Acta, 1764, 671-676 .
[Roth 2018] Roth, C.; Moroz, O.V.; Ariza, A.; Skov, L.K.; Ayabe, K.; Davies, G.J.; Wilson, K.S. Structural insight into industrially relevant glucoamylases flexible positions of starch-binding domains (2018), Acta Crystallogr. Sect. D, 74, 463-470 .
[Wang 2018] Wang, L.; Zhao, S.; Chen, X.X.; Deng, Q.P.; Li, C.X.; Feng, J.X. Secretory overproduction of a raw starch-degrading glucoamylase in Penicillium oxalicum using strong promoter and signal peptide (2018), Appl. Microbiol. Biotechnol., 102, 9291-9301 .
[Ayodeji 2017] Ayodeji, A.; Bamidele, O.; Kolawole, A.; Ajele, J. Physicochemical and kinetic properties of a high salt tolerant Aspergillus flavus glucoamylase (2017), Biocatal. Agricult. Biotechnol., 9, 35-40 .
[Karim 2016] Karim, K.M.; Husaini, A.; Hossain, M.A.; Sing, N.N.; Mohd Sinang, F.; Hussain, M.H.; Roslan, H.A. Heterologous, expression, and characterization of thermostable glucoamylase derived from Aspergillus flavus NSH9 in Pichia pastoris (2016), BioMed Res. Int., 2016, 5962028 .
[Xu 2016] Xu, Q.S.; Yan, Y.S.; Feng, J.X. Efficient hydrolysis of raw starch and ethanol fermentation a novel raw starch-digesting glucoamylase from Penicillium oxalicum (2016), Biotechnol. Biofuels, 9, 216 .